Bordbar2010_Macrophage_Metabolism (BioModels MODEL1011090001): Reactions with no subsystem (part 4 of 12)
Organism: Homo sapiens
1826 reactions.

- H2O + mi4p-D -> Myo-Inositol + Phosphate in the cytoplasm. 1D-myo-Inositol 4-phosphate phosphohydrolase (EC 3.1.3.25), no gene assigned.
- H2O + 1-Phosphatidyl-1D-myo-inositol 4-phosphate (Homo sapiens) -> Diacylglycerol (homo sapiens) + H+ + 1D-myo-Inositol 1,4-bisphosphate in the cytoplasm. Phosphatidylinositol 4-phosphate phospholipase C, no gene assigned.
- H2O + 1-Phosphatidyl-1D-myo-inositol 4-phosphate (Homo sapiens) -> Phosphatidylinositol (homo sapiens) + Phosphate in the cytoplasm. Phosphatidylinositol-4-phosphate 4-phosphatase, no gene assigned.
- ATP C10H12N5O13P3 + Phosphatidylinositol (homo sapiens) -> ADP C10H12N5O10P2 + H+ + 1-Phosphatidyl-1D-myo-inositol 4-phosphate (Homo sapiens) in the cytoplasm. Phosphatidylinositol 4-kinase, no gene assigned.
- ATP C10H12N5O13P3 + Phosphatidylinositol (homo sapiens) -> ADP C10H12N5O10P2 + H+ + 1-Phosphatidyl-1D-myo-inositol 5-phosphate (Homo sapiens) in the cytoplasm. Phosphatidylinositol 5-kinase, no gene assigned.
- H2O + Phosphatidylinositol (homo sapiens) -> Diacylglycerol (homo sapiens) + H+ + mi1p-D in the cytoplasm. Phosphatidylinositol phospholipase C, no gene assigned.
- H2O + 1-Phosphatidyl-1D-myo-inositol 3-phosphate (Homo sapiens) -> Phosphatidylinositol (homo sapiens) + Phosphate in the cytoplasm. Phosphatidylinositol-3-phosphate 3-phosphatase, no gene assigned.
- 2 ATP C10H12N5O13P3 + gln-L + H2O + Bicarbonate -> 2 ADP C10H12N5O10P2 + Carbamoyl phosphate + glu-L + 2 H+ + Phosphate in the cytoplasm. Carbamoyl-phosphate synthase (glutamine-hydrolysing) (EC 6.3.5.5), no gene assigned.
- asp-L + Carbamoyl phosphate <-> N-Carbamoyl-L-aspartate + H+ + Phosphate in the cytoplasm. ASPCTr, no gene assigned.
- (S)-Dihydroorotate + H2O <-> N-Carbamoyl-L-aspartate + H+ in the cytoplasm. Dihydroorotase (EC 3.5.2.3), no gene assigned.
- N-Formimidoyl-L-glutamate + H+ + 5,6,7,8-Tetrahydrofolate -> 5-Formiminotetrahydrofolate + glu-L in the cytoplasm. Formimidoyltransferase cyclodeaminase (EC 2.1.2.5, 4.3.1.4), no gene assigned.
- 5-Formiminotetrahydrofolate + 2 H+ -> 5,10-Methenyltetrahydrofolate + Ammonium in the cytoplasm. Formimidoyltransferase cyclodeaminase reversible (EC 4.3.1.4), no gene assigned.
- H2O + 5,10-Methenyltetrahydrofolate <-> 10-Formyltetrahydrofolate + H+ in the cytoplasm. Methenyltetrahydrofolate cyclohydrolase (EC 1.5.1.15, 3.5.4.9), no gene assigned.
- 10-Formyltetrahydrofolate + H2O + NADP+ -> CO2 + H+ + NADPH + 5,6,7,8-Tetrahydrofolate in the cytoplasm. 10-formyltetrahydrofolate:NADP+ oxidoreductase (EC 1.5.1.6), no gene assigned.
- 5,10-Methylenetetrahydrofolate + NADP+ <-> 5,10-Methenyltetrahydrofolate + NADPH in the cytoplasm. Methylenetetrahydrofolate dehydrogenase (NADP) (EC 1.5.1.5), no gene assigned.
- 5,10-Methylenetetrahydrofolate + NAD+ <-> 5,10-Methenyltetrahydrofolate + NADH in the cytoplasm. MTHFD2 (EC 1.5.1.15), no gene assigned.
- 2 H+ + 5,10-Methylenetetrahydrofolate + NADPH -> 5-Methyltetrahydrofolate + NADP+ in the cytoplasm. 5 10 methylenetetrahydrofolatereductase  NADPH (EC 1.5.1.20), no gene assigned.
- 5-Methyltetrahydrofolate + 6,7-Dihydrobiopterin -> H+ + 5,10-Methylenetetrahydrofolate + Tetrahydrobiopterin in the cytoplasm. 6,7-dihydropteridine reduction, no gene assigned.
- O2 + phe-L + Tetrahydrobiopterin -> Tetrahydrobiopterin-4a-carbinolamine + tyr-L in the cytoplasm. L-Phenylalanine,tetrahydrobiopterin:oxygen oxidoreductase (4-hydroxylating), no gene assigned.
- Tetrahydrobiopterin-4a-carbinolamine -> 6,7-Dihydrobiopterin + H2O in the cytoplasm. Tetrahydrobiopterin-4a-carbinolamine dehydratase, no gene assigned.
- 6,7-Dihydrobiopterin + H+ + NADH -> NAD+ + Tetrahydrobiopterin in the cytoplasm. 6,7-dihydropteridine reductase (EC 1.5.1.34), no gene assigned.
- O2 + Tetrahydrobiopterin + trp-L -> 5-Hydroxy-L-tryptophan + Tetrahydrobiopterin-4a-carbinolamine in the cytoplasm. L-Tryptophan,tetrahydrobiopterin:oxygen oxidoreductase (5-hydroxylating), no gene assigned.
- 5-Hydroxy-L-tryptophan + H+ -> CO2 + Serotonin in the cytoplasm. 5-Hydroxy-L-tryptophan decarboxy-lyase (EC 4.1.1.28), no gene assigned.
- H2O + O2 + Serotonin -> 5-Hydroxyindoleacetaldehyde + Hydrogen peroxide + Ammonium in the cytoplasm. 5-Hydroxytryptamine:oxygen oxidoreductase(deaminating)(flavin-containing) (EC 1.4.3.21, 1.4.3.22, 1.4.3.4), no gene assigned.
- 5-Hydroxyindoleacetaldehyde + H2O + O2 -> 5-Hydroxyindoleacetate + H+ + Hydrogen peroxide in the cytoplasm. 5-Hydroxyindoleacetaldehyde:oxygen oxidoreductase (EC 1.2.3.1), no gene assigned.
- 5-Hydroxyindoleacetaldehyde + H2O + NAD+ -> 5-Hydroxyindoleacetate + 2 H+ + NADH in the cytoplasm. 5-Hydroxyindoleacetaldehyde:NAD+ oxidoreductase (EC 1.2.1.3), no gene assigned.
- O2 + Serotonin -> Formyl-5-hydroxykynurenamine in the cytoplasm. 5-Hydroxytryptamine:oxygen 2,3-dioxygenase (indole-decyclizing) (EC 1.13.11.52), no gene assigned.
- 5-Hydroxy-L-tryptophan + O2 -> 5-Hydroxy-N-formylkynurenine in the cytoplasm. 5-Hydroxy-L-tryptophan:oxygen 2,3-dioxygenase (indole-decyclizing) (EC 1.13.11.52), no gene assigned.
- H+ + tyr-L -> CO2 + Tyramine in the cytoplasm. L-Tyrosine carboxy-lyase (EC 4.1.1.25, 4.1.1.28), no gene assigned.
- 3'-Phosphoadenylyl sulfate + Tyramine -> H+ + Adenosine 3',5'-bisphosphate + Tyramine O-sulfate in the cytoplasm. Tyramine Sulfotransferase, no gene assigned.
- H2O + O2 + Tyramine -> 4-Hydroxyphenylacetaldehyde + Hydrogen peroxide + Ammonium in the cytoplasm. Tyramine:oxygen oxidoreductase(deaminating)(flavin-containing) (cytosol) (EC 1.4.3.21, 1.4.3.22, 1.4.3.4), no gene assigned.
- 4-Hydroxyphenylacetaldehyde + H2O + NADP+ <-> 4-Hydroxyphenylacetate + 2 H+ + NADPH in the cytoplasm. 4HOXPACDOX(NADP), no gene assigned.
- 5-Methyltetrahydrofolate + hcys-L -> H+ + met-L + 5,6,7,8-Tetrahydrofolate in the cytoplasm. Methionine synthase (EC 2.1.1.13), no gene assigned.
- ATP C10H12N5O13P3 + H2O + met-L -> S-Adenosyl-L-methionine + Phosphate + Diphosphate in the cytoplasm. Methionine adenosyltransferase (EC 2.5.1.6), no gene assigned.
- S-Adenosyl-L-methionine + H+ -> S-Adenosylmethioninamine + CO2 in the cytoplasm. Adenosylmethionine decarboxylase (EC 4.1.1.50), no gene assigned.
- S-Adenosylmethioninamine + Spermidine -> 5-Methylthioadenosine + H+ + Spermine C10H30N4 in the cytoplasm. Spermine synthase (EC 2.5.1.16, 2.5.1.22), no gene assigned.
- S-Adenosyl-L-methionine + Dopamine -> 3-Methoxytyramine + S-Adenosyl-L-homocysteine + H+ in the cytoplasm. Dopamine:amet O-methyltransferase (EC 2.1.1.6), no gene assigned.
- 3-Methoxytyramine + H2O + O2 -> 3-Methoxy-4-hydroxyphenylacetaldehyde + Hydrogen peroxide + Ammonium in the cytoplasm. 3-Methoxytyramine:oxygen oxidoreductase (deaminating) (EC 1.4.3.4), no gene assigned.
- 3-Methoxy-4-hydroxyphenylacetaldehyde + H2O + NAD+ <-> 2 H+ + Homovanillate + NADH in the cytoplasm. 3-Methoxy-4-hydroxyphenylacetaldehyde:NAD+ oxidoreductase (EC 1.2.1.5), no gene assigned.
- S-Adenosyl-L-methionine + Histamine extracellular -> S-Adenosyl-L-homocysteine + H+ + N-Methylhistamine in the cytoplasm. S-Adenosyl-L-methionine:histamine N-tele-methyltransferase (EC 2.1.1.8), no gene assigned.
- H2O + N-Methylhistamine + O2 -> 3-Methylimidazole acetaldehyde + Hydrogen peroxide + Ammonium in the cytoplasm. N-Methylhistamine:oxygen oxidoreductase (deaminating), no gene assigned.
- 3-Methylimidazole acetaldehyde + H2O + NAD+ -> 3-Methylimidazoleacetic acid + 2 H+ + NADH in the cytoplasm. 3-Methylimidazole acetaldehyde:NAD+ oxidoreductase, no gene assigned.
- 3-Mercaptolactate + NAD+ <-> H+ + Mercaptopyruvate + NADH in the cytoplasm. MCLOR, no gene assigned.
- Hydrogen cyanide + Mercaptopyruvate -> H+ + Pyruvate + Thiocyanate in the cytoplasm. 3-mercaptopyruvate sulfurtransferase (EC 2.8.1.2), no gene assigned.
- arg-L + H+ + NADPH + O2 -> H2O + NADP+ + N-(omega)-Hydroxyarginine in the cytoplasm. L-Arginine,NADPH:oxygen oxidoreductase (N-(omega)-hydroxyarginine-forming) (EC 1.14.13.39), no gene assigned.
- NADPH + 2 N-(omega)-Hydroxyarginine + 2 O2 -> 2 citr-L + H+ + 2 H2O + NADP+ + 2 Nitric oxide in the cytoplasm. Nitric Oxide Synthase (NO forming) (EC 1.14.13.39), no gene assigned.
- asp-L + ATP C10H12N5O13P3 + citr-L -> AMP C10H12N5O7P + N(omega)-(L-Arginino)succinate + H+ + Diphosphate in the cytoplasm. Argininosuccinate synthase (EC 6.3.4.5), no gene assigned.
- Adenosine + ATP C10H12N5O13P3 -> ADP C10H12N5O10P2 + AMP C10H12N5O7P + H+ in the cytoplasm. Adenosine kinase (EC 2.7.1.20, 2.7.1.74), no gene assigned.
- 3,4-Dihydroxyphenylacetaldehyde + H2O + NADP+ <-> 3-4-Dihydroxyphenylacetate + 2 H+ + NADPH in the cytoplasm. 34DHPLACOX(NADP), no gene assigned.
- Dopamine + 3'-Phosphoadenylyl sulfate -> Dopamine 3-O-sulfate + H+ + Adenosine 3',5'-bisphosphate in the cytoplasm. Dopamine Sulfotransferase (EC 2.8.2.1), no gene assigned.
- 3-Hydroxypropionyl-CoA + H2O -> 3-Hydroxypropanoate + CoA + H+ in the cytoplasm. 3-hydroxyisobutyryl-CoA hydrolase (EC 3.1.2.4), no gene assigned.
- 3 AMP C10H12N5O7P + H2O -> Adenosine + Phosphate in the lysosome. 3'-nucleotidase (AMP), lysosome (EC 3.1.3.6), no gene assigned.
- L 4 Hydroxyglutamate semialdehyde C5H9NO4 + H2O + NAD+ <-> L erythro 4 Hydroxyglutamate C5H8NO5 + 2 H+ + NADH in the mitochondrion. L 4 hydroxyglutamate semialdehyde dehydrogenase  mitochondrial (EC 1.2.1, 1.2.1.88), no gene assigned.
- L erythro 4 Hydroxyglutamate C5H8NO5 + Oxaloacetate -> 4 Hydroxy 2 oxoglutarate C5H4O6 + asp-L in the mitochondrion. L-erythro-4-Hydroxyglutamate:2-oxoglutarate aminotransferase 2, mitochondrial, no gene assigned.
- 2-Oxoglutarate + asp-L <-> glu-L + Oxaloacetate in the mitochondrion. Aspartate transaminase (EC 2.6.1.1), no gene assigned.
- 2-Methyl-3-oxopropanoate + glu-L <-> L-3-Amino-isobutanoate + 2-Oxoglutarate in the mitochondrion. L-3-aminoisobutyrate transaminase, mitochondrial (EC 2.6.1.40), no gene assigned.
- 3-Sulfino-L-alanine + 2-Oxoglutarate + H+ -> 3-Sulfinopyruvate + glu-L in the mitochondrion. 3-sulfino-alanine transaminase (irreversible), mitochondrial (EC 2.6.1.1), no gene assigned.
- 4-Aminobutanoate + 2-Oxoglutarate <-> glu-L + Succinic semialdehyde in the mitochondrion. 4-aminobutyrate transaminase, reversible (mitochondrial) (EC 2.6.1.19), no gene assigned.
- 2-Oxoglutarate + ala-B <-> glu-L + Malonate semialdehyde in the mitochondrion. 3-Aminopropanoate:2-oxoglutarate aminotransferase (m) (EC 2.6.1.19, 2.6.1.55), no gene assigned.
- 2-Oxoglutarate + cys-L <-> glu-L + Mercaptopyruvate in the mitochondrion. L-Cysteine:2-oxoglutarate aminotransferase (EC 2.6.1.1, 2.6.1.3), no gene assigned.
- Pentaglutamyl folate (THF) + ATP C10H12N5O13P3 + glu-L -> Hexaglutamyl folate (THF) + ADP C10H12N5O10P2 + H+ + Phosphate in the mitochondrion. Folylpolyglutamate synthetase, mitochondrial, no gene assigned.
- Hexaglutamyl folate (THF) + ATP C10H12N5O13P3 + glu-L -> Heptaglutamyl folate (THF) + ADP C10H12N5O10P2 + H+ + Phosphate in the mitochondrion. Folylpolyglutamate synthetase, mitochondrial, no gene assigned.
- 4 ATP C10H12N5O13P3 + 7,8-Dihydrofolate + 4 glu-L -> Pentaglutamyl folate (DHF) + 4 ADP C10H12N5O10P2 + 4 H+ + 4 Phosphate in the mitochondrion. Folylpolyglutamate synthetase (DHF), mitochondrial, no gene assigned.
- Pentaglutamyl folate (DHF) + ATP C10H12N5O13P3 + glu-L -> Haxglutamyl folate (DHF) + ADP C10H12N5O10P2 + H+ + Phosphate in the mitochondrion. Folylpolyglutamate  synthetase (DHF), mitochondrial, no gene assigned.
- Haxglutamyl folate (DHF) + ATP C10H12N5O13P3 + glu-L -> Heptaglutamyl folate (DHF) + ADP C10H12N5O10P2 + H+ + Phosphate in the mitochondrion. Folylpolyglutamate synthetase (DHF), mitochondrial, no gene assigned.
- 10-Formyltetrahydrofolate + 4 ATP C10H12N5O13P3 + 4 glu-L -> 10-formyltetrahydrofolate-[Glu](5) + 4 ADP C10H12N5O10P2 + 4 H+ + 4 Phosphate in the mitochondrion. Folylpolyglutamate synthetase (10fthf), mitochondrial, no gene assigned.
- 10-formyltetrahydrofolate-[Glu](5) + ATP C10H12N5O13P3 + glu-L -> 10-formyltetrahydrofolate-[Glu](6) + ADP C10H12N5O10P2 + H+ + Phosphate in the mitochondrion. Folylpolyglutamate synthetase (10fthf), mitochondrial, no gene assigned.
- 10-formyltetrahydrofolate-[Glu](6) + ATP C10H12N5O13P3 + glu-L -> 10-formyltetrahydrofolate-[Glu](7) + ADP C10H12N5O10P2 + H+ + Phosphate in the mitochondrion. Folylpolyglutamate synthetase (10fthf), mitochondrial, no gene assigned.
- 4 ATP C10H12N5O13P3 + 4 glu-L + 5,6,7,8-Tetrahydrofolate -> Pentaglutamyl folate (THF) + 4 ADP C10H12N5O10P2 + 4 H+ + 4 Phosphate in the mitochondrion. Folylpolyglutamate synthetase, mitochondrial, no gene assigned.
- ATP C10H12N5O13P3 + glu-L -> ADP C10H12N5O10P2 + L-Glutamate 5-phosphate in the mitochondrion. Glutamate 5-kinase (m) (EC 2.7.2.11), no gene assigned.
- L-Glutamate 5-phosphate + H+ + NADPH -> L-Glutamate 5-semialdehyde + NADP+ + Phosphate in the mitochondrion. Glutamate-5-semialdehyde dehydrogenase, mitochondria (EC 1.2.1.41), no gene assigned.
- L-Glutamate 5-semialdehyde <-> 1-Pyrroline-5-carboxylate + H+ + H2O in the mitochondrion. L glutamate 5 semialdehyde dehydratase  reversible  mitochondrial, no gene assigned.
- 1-Pyrroline-5-carboxylate + 2 H2O + NAD+ -> glu-L + H+ + NADH in the mitochondrion. 1 pyrroline 5 carboxylate dehydrogenase  mitochondrial (EC 1.2.1.88, 1.5.1.12), no gene assigned.
- glu-L + H2O + NAD+ <-> 2-Oxoglutarate + H+ + NADH + Ammonium in the mitochondrion. GLUDxm, no gene assigned.
- 2-Oxoglutarate + CoA + NAD+ -> CO2 + NADH + Succinyl-CoA in the mitochondrion. 2-oxoglutarate dehydrogenase (EC 1.2.1.52, 1.2.4.2, 1.8.1.4), no gene assigned.
- Glycine + H+ + Succinyl-CoA -> 5-Amino-4-oxopentanoate + CO2 + CoA in the mitochondrion. 5 aminolevulinate synthase (EC 2.3.1.37), no gene assigned.
- (R)-Methylmalonyl-CoA <-> Succinyl-CoA in the mitochondrion. Methylmalonyl-CoA mutase (EC 5.4.99.2), no gene assigned.
- Acetoacetate + Succinyl-CoA <-> Acetoacetyl-CoA + Succinate in the mitochondrion. 3-oxoacid CoA-transferase (EC 2.8.3.5), no gene assigned.
- 2 Acetyl-CoA <-> Acetoacetyl-CoA + CoA in the mitochondrion. ACACT1rm, no gene assigned.
- Acetoacetyl-CoA + H+ + NADH <-> (S)-3-Hydroxybutanoyl-CoA + NAD+ in the mitochondrion. 3-Hydroxybutanoyl-CoA:NAD+ oxidoreductase, mitochondria (EC 1.1.1.35), no gene assigned.
- Acetoacetyl-CoA + Acetyl-CoA + H2O -> CoA + H+ + Hydroxymethylglutaryl CoA C27H39N7O20P3S in the mitochondrion. HMGCOASim, no gene assigned.
- Hydroxymethylglutaryl CoA C27H39N7O20P3S -> Acetoacetate + Acetyl-CoA in the mitochondrion. Hydroxymethylglutaryl-CoA lyase (EC 4.1.3.4), no gene assigned.
- Acetoacetate + H+ -> Acetone + CO2 in the mitochondrion. Acetoacetate decarboxylation (irreversible), mitochondrial (EC 4.1.1.4), no gene assigned.
- (R)-3-Hydroxybutanoate + NAD+ <-> Acetoacetate + H+ + NADH in the mitochondrion. 3-Hydroxybutanoate:NAD+ oxidoreductase, mitochondria (EC 1.1.1.30), no gene assigned.
- 2-Methyl-3-acetoacetyl-CoA + CoA <-> Acetyl-CoA + Propanoyl-CoA in the mitochondrion. Acetyl-CoA C-acyltransferase (EC 2.3.1.16, 2.3.1.9), no gene assigned.
- Acetyl-CoA + ATP C10H12N5O13P3 + Bicarbonate -> ADP C10H12N5O10P2 + H+ + Malonyl CoA C24H33N7O19P3S + Phosphate in the mitochondrion. ACCOACm, no gene assigned.
- H+ + Malonyl CoA C24H33N7O19P3S -> Acetyl-CoA + CO2 in the mitochondrion. Malonyl-CoA Decarboxylase, mitochondrial (EC 4.1.1.9), no gene assigned.
- O Acetylcarnitine C9H17NO4 + CoA <-> Acetyl-CoA + L-Carnitine in the mitochondrion. Carnitine O aceyltransferase  mitochondrial (EC 2.3.1.7), no gene assigned.
- Acetyl-CoA + H2O + Oxaloacetate -> Citrate + CoA + H+ in the mitochondrion. Citrate synthase (EC 2.3.3.1, 2.3.3.16, 2.3.3.3), no gene assigned.
- Citrate <-> Isocitrate in the mitochondrion. Aconitate hydratase (EC 4.2.1.3), no gene assigned.
- Isocitrate + NAD+ -> 2-Oxoglutarate + CO2 + NADH in the mitochondrion. Isocitrate dehydrogenase  NAD (EC 1.1.1.286, 1.1.1.41), no gene assigned.
- 2-Oxoglutarate + L erythro 4 Hydroxyglutamate C5H8NO5 -> 4 Hydroxy 2 oxoglutarate C5H4O6 + glu-L in the mitochondrion. L erythro 4 Hydroxyglutamate2 oxoglutarate aminotransferase  mitochondrial (EC 2.6.1.23), no gene assigned.
- glu-L + H2O + NADP+ <-> 2-Oxoglutarate + H+ + NADPH + Ammonium in the mitochondrion. Glutamate dehydrogenase (NADP), mitochondrial (EC 1.4.1.13, 1.4.1.3, 1.4.1.4), no gene assigned.
- Isocitrate + NADP+ <-> 2-Oxoglutarate + CO2 + NADPH in the mitochondrion. ICDHyrm, no gene assigned.
- 2-Oxoglutarate + ile-L <-> (S)-3-Methyl-2-oxopentanoate + glu-L in the mitochondrion. Isoleucine transaminase  mitochondrial (EC 2.6.1.42), no gene assigned.
- (S)-3-Methyl-2-oxopentanoate + CoA + NAD+ -> 2-Methylbutanoyl-CoA + CO2 + NADH in the mitochondrion. 2-oxoisovalerate dehydrogenase (acylating; 3-methyl-2-oxopentanoate), mitochondrial (EC 1.2.1, 1.2.1.25), no gene assigned.
- 2-Methylbutanoyl-CoA + FAD -> Trans-2-Methylbut-2-enoyl-CoA + FADH2 in the mitochondrion. 2-methylacyl-coa dehydrogenase, trans-2-Methylbut-2-enoyl-CoA forming (EC 1.3.99.3), no gene assigned.
- Trans-2-Methylbut-2-enoyl-CoA + H2O <-> (S)-3-Hydroxy-2-methylbutyryl-CoA in the mitochondrion. Enoyl-coa hydratase, 3-Hydroxy-2-methylbutyryl-CoA forming (EC 4.2.1.17), no gene assigned.
- (S)-3-Hydroxy-2-methylbutyryl-CoA + NAD+ <-> 2-Methyl-3-acetoacetyl-CoA + H+ + NADH in the mitochondrion. (2S,3S)-3-hydroxy-2-methylbutanoyl-CoA:NAD+ oxidoreductase (EC 1.1.1.178, 1.1.1.35), no gene assigned.
- L-Cysteate + 2-Oxoglutarate <-> 3-Sulfopyruvate + glu-L in the mitochondrion. Aspartate aminotransferase, cysteate forming, mitochondria (EC 2.6.1.1), no gene assigned.
- NAD+ + sl-L <-> 3-Sulfopyruvate + H+ + NADH in the mitochondrion. L-sulfolactate dehydrogenase (NAD+), mitochondrial (EC 1.1.1.310), no gene assigned.
- 2-Oxoglutarate + leu-L <-> 4-Methyl-2-oxopentanoate + glu-L in the mitochondrion. Leucine transaminase  mitochondrial (EC 2.6.1.42, 2.6.1.6, 2.6.1.67), no gene assigned.
- 4-Methyl-2-oxopentanoate + CoA + NAD+ -> CO2 + Isovaleryl-CoA + NADH in the mitochondrion. 2-oxoisovalerate dehydrogenase (acylating; 4-methyl-2-oxopentaoate), mitochondrial (EC 1.2.1, 1.2.1.25), no gene assigned.
- FAD + Isovaleryl-CoA -> 3-Methylbut-2-enoyl-CoA + FADH2 in the mitochondrion. Isovaleryl-coa dehydrogenase (EC 1.3.8.4, 1.3.8.7, 1.3.99.10), no gene assigned.
- 3-Methylbut-2-enoyl-CoA + ATP C10H12N5O13P3 + Bicarbonate <-> 3-Methylglutaconyl-CoA + ADP C10H12N5O10P2 + H+ + Phosphate in the mitochondrion. Methylcrotonoyl-CoA carboxylase, mitochondrial (EC 6.4.1.4), no gene assigned.
- 3-Methylglutaconyl-CoA + H2O <-> Hydroxymethylglutaryl CoA C27H39N7O20P3S in the mitochondrion. Methylglutaconyl-coa hydratase (EC 4.2.1.18), no gene assigned.
- 2-Oxoglutarate + Ornithine <-> glu-L + L-Glutamate 5-semialdehyde in the mitochondrion. L-Ornithine:2-oxo-acid aminotransferase (EC 2.6.1.13), no gene assigned.
- 2-Oxoglutarate + phe-L <-> glu-L + Phenylpyruvate in the mitochondrion. L-Phenylalanine:2-oxoglutarate aminotransferase, mitochondria (EC 2.6.1.1, 2.6.1.5, 2.6.1.57), no gene assigned.
- 2-Oxoglutarate + tyr-L <-> 3-(4-Hydroxyphenyl)pyruvate + glu-L in the mitochondrion. TYRTAm, no gene assigned.
- 3-(4-Hydroxyphenyl)pyruvate + H+ + NADH -> 3 4 Hydroxyphenyl lactate C9H9O4 + NAD+ in the mitochondrion. 3  4 hydroxyphenyl  lactate formation (EC 1.1.1.222, 1.1.1.237), no gene assigned.
- 3 4 Hydroxyphenyl lactate C9H9O4 -> Trans 4 Hydroxycinnamate C9H7O3 + H2O in the mitochondrion. 4 hydroxycinnamate formation (EC 4.2.1.-), no gene assigned.
- Trans 4 Hydroxycinnamate C9H7O3 + ATP C10H12N5O13P3 + CoA -> AMP C10H12N5O7P + P coumaroyl CoA C30H38N7O18P3S1 + Diphosphate in the mitochondrion. P coumaroyl CoA formation (EC 6.2.1.12), no gene assigned.
- CoA + P coumaroyl CoA C30H38N7O18P3S1 + H2O + NAD+ -> 4 hydroxybenoyl CoA C28H36N7O18P3S + Acetyl-CoA + H+ + NADH in the mitochondrion. 4 hydroxybenzoyl CoA formation, no gene assigned.
- 4 hydroxybenoyl CoA C28H36N7O18P3S + H2O -> 4-Hydroxybenzoate + CoA + H+ in the mitochondrion. 4 hydroxybenzoate formation (EC 3.1.2.23), no gene assigned.
- 4-Hydroxybenzoate + All trans Decaprenyl diphosphate -> 3-Decaprenyl-4-hydroxybenzoate + Diphosphate in the mitochondrion. Hydroxybenzoate Decaprenyltransferase (EC 2.5.1.39), no gene assigned.
- 3-Decaprenyl-4-hydroxybenzoate + H+ + NADH + O2 -> 3-Decaprenyl-4,5-dihdydroxybenzoate + H2O + NAD+ in the mitochondrion. Hydroxylation of 3-Decaprenyl-4-hydroxybenzoate (NADH), no gene assigned.
- 3-Decaprenyl-4,5-dihdydroxybenzoate + S-Adenosyl-L-methionine -> 3-Decaprenyl-4-hydroxy-5-methoxybenzoate + S-Adenosyl-L-homocysteine + H+ in the mitochondrion. Dihydroxydecaprenylbenzoate methyltransferase, no gene assigned.
- 3-Decaprenyl-4-hydroxy-5-methoxybenzoate + H+ -> 2-Decaprenyl-6-methoxyphenol + CO2 in the mitochondrion. 3-Decaprenyl-4-hydroxy-5-methoxybenzoate  decarboxylation (EC 4.1.1), no gene assigned.
- 2-Decaprenyl-6-methoxyphenol + O2 -> 2-Decaprenyl-6-methoxy-1,4-benzoquinone + H2O in the mitochondrion. Ubiquinone biosynthesis monooxgenase COQ6, no gene assigned.
- 2-Decaprenyl-6-methoxy-1,4-benzoquinone + S-Adenosyl-L-methionine -> 2-Decaprenyl-3-methyl-6-methoxy-1,4-benzoquinone + S-Adenosyl-L-homocysteine + H+ in the mitochondrion. Ubiquinone biosynthesis methyltransferase COQ5, no gene assigned.
- 2-Decaprenyl-3-methyl-6-methoxy-1,4-benzoquinone + H+ + NADPH + O2 -> 2-Decaprenyl-3-methyl-5-hydroxy-6-methoxy-1,4-benzoquinone + H2O + NADP+ in the mitochondrion. Ubiquinone biosynthesis COQ7, no gene assigned.
- 2-Decaprenyl-3-methyl-5-hydroxy-6-methoxy-1,4-benzoquinone + S-Adenosyl-L-methionine -> S-Adenosyl-L-homocysteine + H+ + Ubiquinone-10 in the mitochondrion. Methyltransferase COQ3, no gene assigned.
- 3-Decaprenyl-4-hydroxybenzoate + H+ + NADPH + O2 -> 3-Decaprenyl-4,5-dihdydroxybenzoate + H2O + NADP+ in the mitochondrion. Hydroxylation of 3-Decaprenyl-4-hydroxybenzoate (NADPH), no gene assigned.
- Acetyl-CoA + Glycine <-> L-2-Amino-3-oxobutanoate + CoA in the mitochondrion. Glycine C-acetyltransferase (EC 2.3.1.29, 2.3.1.37), no gene assigned.
- 2-Oxoglutarate + val-L <-> 3-Methyl-2-oxobutanoate + glu-L in the mitochondrion. VALTAm, no gene assigned.
- 3-Methyl-2-oxobutanoate + CoA + NAD+ -> CO2 + Isobutyryl-CoA + NADH in the mitochondrion. 2-oxoisovalerate dehydrogenase (acylating; 3-methyl-2-oxobutanoate), mitochondrial (EC 1.2.1.25), no gene assigned.
- FAD + Isobutyryl-CoA -> 2-Methylprop-2-enoyl-CoA + FADH2 in the mitochondrion. 2-methylacyl-coa dehydrogenase, 2-Methylprop-2-enoyl-CoA forming (EC 1.3.8, 1.3.99.3), no gene assigned.
- 2-Methylprop-2-enoyl-CoA + H2O <-> (S)-3-Hydroxyisobutyryl-CoA in the mitochondrion. Enoyl-coa hydratase, 3-Hydroxyisobutyryl-CoA forming (EC 4.2.1.17), no gene assigned.
- (S)-3-Hydroxyisobutyryl-CoA + H2O -> 3-Hydroxy-2-methylpropanoate + CoA + H+ in the mitochondrion. 3-hydroxyisobutyryl-CoA hydrolase, mitochondrial (EC 3.1.2.4), no gene assigned.
- 3-Hydroxy-2-methylpropanoate + NAD+ <-> 2-Methyl-3-oxopropanoate + H+ + NADH in the mitochondrion. 3-hydroxyisobutyrate dehydrogenase, mitochondrial (EC 1.1.1.31), no gene assigned.
- 2-Methyl-3-oxopropanoate + CoA + NAD+ -> CO2 + NADH + Propanoyl-CoA in the mitochondrion. Methylmalonate-semialdehyde dehydrogenase (EC 1.2.1.27), no gene assigned.
- CoA + Propionyl-carnitine <-> L-Carnitine + Propanoyl-CoA in the mitochondrion. Carnitine O-aceyltransferase, mitochondrial, no gene assigned.
- CoA + 2,6 dimethylheptanoyl carnitine <-> L-Carnitine + 2,6 dimethylheptanoyl-CoA in the mitochondrion. 2,6 dimethylheptanoly CoA carnitine transferase, no gene assigned.
- CoA + 4,8 dimethylnonanoyl carnitine <-> L-Carnitine + 4,8 dimethylnonanoyl-CoA in the mitochondrion. DMNONCRNCPT2, no gene assigned.
- CoA + 4,8 dimethylnonanoyl-CoA + H2O + NAD+ -> Acetyl-CoA + 2,6 dimethylheptanoyl-CoA + H+ + NADH in the mitochondrion. Beta oxidation of long chain fatty acid, no gene assigned.
- FAD + Propanoyl-CoA -> FADH2 + Propenoyl-CoA in the mitochondrion. Propanoyl-CoA:(acceptor) 2,3-oxidoreductase (EC 1.3.8.7), no gene assigned.
- H2O + Propenoyl-CoA -> 3-Hydroxypropionyl-CoA in the mitochondrion. 3-Hydroxypropionyl-CoA hydro-lyase, mitochondria (EC 4.2.1.116, 4.2.1.17), no gene assigned.
- 2-Methyl-3-oxopropanoate + CoA + NAD+ -> H+ + (R)-Methylmalonyl-CoA + NADH in the mitochondrion. Malonate-semialdehyde dehydrogenase (acetylating), mitochondrial (EC 1.2.1.18), no gene assigned.
- (R)-Methylmalonyl-CoA <-> (S)-Methylmalonyl-CoA in the mitochondrion. Methylmalonyl-CoA epimerase/racemase (EC 5.1.99.1), no gene assigned.
- H+ + (S)-Methylmalonyl-CoA -> CO2 + Propanoyl-CoA in the mitochondrion. Methylmalonyl-CoA decarboxylase, mitochondrial (EC 4.1.1.41, 4.1.1.9), no gene assigned.
- 2-Oxoglutarate + H+ + lys-L + NADPH -> H2O + NADP+ + saccrp-L in the mitochondrion. Saccharopine dehydrogenase (NADP, L-lysine forming), mitochondrial (EC 1.5.1.8), no gene assigned.
- H2O + NADP+ + saccrp-L -> L 2 Aminoadipate 6 semialdehyde C6H11NO3 + glu-L + H+ + NADPH in the mitochondrion. Saccharopine dehydrogenase (NAD, L-glutamate forming), mitochondrial (EC 1.5.1.10, 1.5.1.9), no gene assigned.
- ACP + Malonyl CoA C24H33N7O19P3S <-> CoA + Malonyl-[acyl-carrier protein] in the mitochondrion. Malonyl CoA ACP transacylase  mitochondrial (EC 2.3.1.-, 2.3.1.0, 2.3.1.39), no gene assigned.
- FAD + Succinate <-> FADH2 + Fumarate in the mitochondrion. Succinate dehydrogenase (EC 1.3.5.1), no gene assigned.
- Fumarate + H2O <-> mal-L in the mitochondrion. Fumarase  mitochondrial (EC 4.2.1.2), no gene assigned.
- mal-L + NAD+ <-> H+ + NADH + Oxaloacetate in the mitochondrion. Malate dehydrogenase  mitochondrial (EC 1.1.1.299, 1.1.1.37), no gene assigned.
- GTP C10H12N5O14P3 + Oxaloacetate -> CO2 + GDP C10H12N5O11P2 + Phosphoenolpyruvate in the mitochondrion. Phosphoenolpyruvate carboxykinase (GTP) (EC 4.1.1.32), no gene assigned.
- mal-L + NAD+ -> CO2 + NADH + Pyruvate in the mitochondrion. Malic enzyme  NAD   mitochondrial (EC 1.1.1.38, 1.1.1.39), no gene assigned.
- lac-L + NAD+ <-> H+ + NADH + Pyruvate in the mitochondrion. L-lactate dehydrogenase, mitochondria (EC 1.1.1.27), no gene assigned.
- ATP C10H12N5O13P3 + Bicarbonate + Pyruvate -> ADP C10H12N5O10P2 + H+ + Oxaloacetate + Phosphate in the mitochondrion. Pyruvate carboxylase (EC 6.4.1.1), no gene assigned.
- CoA + NAD+ + Pyruvate -> Acetyl-CoA + CO2 + NADH in the mitochondrion. Pyruvate dehydrogenase (EC 1.2.1, 1.2.1.51, 1.2.4.1), no gene assigned.
- mal-L + NADP+ -> CO2 + NADPH + Pyruvate in the mitochondrion. Malic enzyme  NADP   mitochondrial (EC 1.1.1.40), no gene assigned.
- CoA + GTP C10H12N5O14P3 + Succinate <-> GDP C10H12N5O11P2 + Phosphate + Succinyl-CoA in the mitochondrion. Succinyl-CoA ligase (GDP-forming) (EC 6.2.1.4), no gene assigned.
- ATP C10H12N5O13P3 + CoA + Succinate <-> ADP C10H12N5O10P2 + Phosphate + Succinyl-CoA in the mitochondrion. Succinate  CoA ligase  ADP forming (EC 6.2.1.5), no gene assigned.
- 1-Pyrroline-5-carboxylate + 2 H+ + NADH -> NAD+ + pro-L in the mitochondrion. Pyrroline-5-carboxylate reductase (m) (EC 1.5.1.2, 1.5.99.8), no gene assigned.
- CoA + Malonate semialdehyde + NAD+ -> Acetyl-CoA + CO2 + NADH in the mitochondrion. Methylmalonate-semialdehyde dehydrogenase (acylating) (EC 1.2.1, 1.2.1.18, 1.2.1.27), no gene assigned.
- H2O + NAD+ + Succinic semialdehyde -> 2 H+ + NADH + Succinate in the mitochondrion. Succinate-semialdehyde:NAD+ oxidoreductase, mitochondria (EC 1.2.1.16, 1.2.1.24), no gene assigned.
- 5-Hydroxyindoleacetaldehyde + H2O + NAD+ -> 5-Hydroxyindoleacetate + 2 H+ + NADH in the mitochondrion. 5-Hydroxyindoleacetaldehyde:NAD+ oxidoreductase (mito) (EC 1.2.1.3), no gene assigned.
- 5-Hydroxykynurenine + H+ -> 5-Hydroxykynurenamine + CO2 in the cytoplasm. 5-Hydroxykynurenamine decarboxy-lyase (EC 4.1.1.28), no gene assigned.
- 5-Hydroxykynurenamine + O2 -> 4,6-Dihydroxyquinoline + Hydrogen peroxide + Ammonium in the cytoplasm. 5-Hydroxykynurenamine:oxygen oxidoreductase(deaminating)(flavin-containing) (EC 1.4.3.4), no gene assigned.
- Galactosyl glucosyl ceramide + UDPgalactose -> H+ + Trihexosyl ceramide (homo sapiens) + UDP C9H11N2O12P2 in the Golgi. Lactosylceramide 4-alpha-galactosyltransferase, no gene assigned.